Type: synthetic organic

Targets:
1. Excitatory amino acid transporter 1 [SLC1A3] (non-selective; human)
2. Excitatory amino acid transporter 2 [SLC1A2] (non-selective; human)
3. Excitatory amino acid transporter 3 [SLC1A1] (non-selective; human)
4. Excitatory amino acid transporter 4 [SLC1A6] (non-selective; human)
5. Excitatory amino acid transporter 5 [SLC1A7] (non-selective; human)

Ligand: [3H]L-aspartic acid